iSbBS512_1146: Biomass and maintenance functions
Organism: Shigella boydii CDC 3083-94
4 reactions and 2 genes.

reaction | equation | compartment | EC | gene rule | PMID
BIOMASS_Ec_iJO1366_WT_53p95M: E. coli biomass objective function (iJO1366) - WT - with 53.95 GAM estimate | 0.000223 10-Formyltetrahydrofolate [cytosol] + 0.000223 2-Demethylmenaquinol 8 [cytosol] + 2.5e-05 [2Fe-2S] iron-sulfur cluster [cytosol] + 0.000248 [4Fe-4S] iron-sulfur cluster [cytosol] + 0.000223 5-Methyltetrahydrofolate [cytosol] + 0.000279 Acetyl-CoA [cytosol] + 0.000223 Adenosylcobalamin [cytosol] + 0.499149 L-Alanine [cytosol] + 0.000223 S-Adenosyl-L-methionine [cytosol] + 0.28742 L-Arginine [cytosol] + 0.234232 L-Asparagine [cytosol] + 0.234232 L-Aspartate [cytosol] + 54.12 ATP [cytosol] + 0.000116 Bis-molybdopterin guanine dinucleotide [cytosol] + 2e-06 Biotin [cytosol] + 0.004952 Calcium [cytosol] + 0.000223 Chorismate [cytosol] + 0.004952 Chloride [cytosol] + 0.002944 Cardiolipin (tetrahexadecanoyl, n-C16:0) [periplasm] + 0.00229 Cardiolipin (tetrahexadec-9-enoyl, n-C16:1) [periplasm] + 0.00118 Cardiolipin (tetraoctadec-11-enoyl, n-C18:1) [periplasm] + 0.000168 CoA [cytosol] + 2.4e-05 Co2+ [cytosol] + 0.008151 Core oligosaccharide lipid A [extracellular space] + 0.129799 CTP [cytosol] + 0.000674 Copper [cytosol] + 0.088988 L-Cysteine [cytosol] + 0.024805 DATP [cytosol] + 0.025612 DCTP [cytosol] + 0.025612 DGTP [cytosol] + 0.024805 DTTP [cytosol] + 0.000223 Enterochelin [cytosol] + 0.000223 FAD [cytosol] + 0.006388 Fe2+ [cytosol] + 0.007428 Iron (Fe3+) [cytosol] + 0.255712 L-Glutamine [cytosol] + 0.255712 L-Glutamate [cytosol] + 0.595297 Glycine [cytosol] + 0.154187 Glycogen [cytosol] + 0.000223 Reduced glutathione [cytosol] + 0.209121 GTP [cytosol] + 48.7529 H2O [cytosol] + 0.000223 Heme O [cytosol] + 0.092056 L-Histidine [cytosol] + 0.282306 L-Isoleucine [cytosol] + 0.18569 Potassium [cytosol] + 0.437778 L-Leucine [cytosol] + 3e-06 Lipoate (protein bound) [cytosol] + 0.333448 L-Lysine [cytosol] + 3.1e-05 Malonyl CoA [cytosol] + 0.149336 L-Methionine [cytosol] + 0.008253 Magnesium [cytosol] + 0.000223 5,10-Methylenetetrahydrofolate [cytosol] + 0.000658 Manganese [cytosol] + 7e-06 Molybdate [cytosol] + 7e-06 Molybdopterin cytosine dinucleotide [cytosol] + 7e-06 Molybdopterin guanine dinucleotide [cytosol] + 0.000223 Menaquinol 8 [cytosol] + 0.001345 Two linked disacharide tripeptide murein units (uncrosslinked, middle of chain) [periplasm] + 0.000605 Two disacharide linked murein units, tripeptide crosslinked tetrapeptide (A2pm->D-ala) (middle of chain) [periplasm] + 0.005381 Two linked disacharide tetrapeptide murein units (uncrosslinked, middle of chain) [periplasm] + 0.005448 Two disacharide linked murein units, tetrapeptide corsslinked tetrapeptide (A2pm->D-ala) (middle of chain) [periplasm] + 0.000673 Three disacharide linked murein units (tetrapeptide crosslinked tetrapeptide (A2pm->D-ala) & tetrapeptide corsslinked tetrapeptide (A2pm->D-ala)) (middle of chain) [periplasm] + 0.001787 NAD+ [cytosol] + 4.5e-05 NADH [cytosol] + 0.000112 NADP+ [cytosol] + 0.000335 NADPH [cytosol] + 0.012379 Ammonium [cytosol] + 0.000307 Nickel [cytosol] + 0.012366 Phosphatidylethanolamine (dihexadecanoyl, n-C16:0) [cytosol] + 0.031798 Phosphatidylethanolamine (dihexadecanoyl, n-C16:0) [periplasm] + 0.009618 Phosphatidylethanolamine (dihexadec-9enoyl, n-C16:1) [cytosol] + 0.024732 Phosphatidylethanolamine (dihexadec-9enoyl, n-C16:1) [periplasm] + 0.004957 Phosphatidylethanolamine (dioctadec-11-enoyl, n-C18:1) [cytosol] + 0.012747 Phosphatidylethanolamine (dioctadec-11-enoyl, n-C18:1) [periplasm] + 0.005707 Phosphatidylglycerol (dihexadecanoyl, n-C16:0) [cytosol] + 0.004892 Phosphatidylglycerol (dihexadecanoyl, n-C16:0) [periplasm] + 0.004439 Phosphatidylglycerol (dihexadec-9-enoyl, n-C16:1) [cytosol] + 0.003805 Phosphatidylglycerol (dihexadec-9-enoyl, n-C16:1) [periplasm] + 0.002288 Phosphatidylglycerol (dioctadec-11-enoyl, n-C18:1) [cytosol] + 0.001961 Phosphatidylglycerol (dioctadec-11-enoyl, n-C18:1) [periplasm] + 0.180021 L-Phenylalanine [cytosol] + 0.000223 Protoheme [cytosol] + 0.214798 L-Proline [cytosol] + 0.03327 Putrescine [cytosol] + 0.000223 Pyridoxal 5'-phosphate [cytosol] + 0.000223 Ubiquinol-8 [cytosol] + 0.000223 Riboflavin [cytosol] + 0.209684 L-Serine [cytosol] + 0.000223 Siroheme [cytosol] + 0.004126 Sulfate [cytosol] + 0.006744 Spermidine [cytosol] + 9.8e-05 Succinyl-CoA [cytosol] + 0.000223 5,6,7,8-Tetrahydrofolate [cytosol] + 0.000223 Thiamine diphosphate [cytosol] + 0.246506 L-Threonine [cytosol] + 0.055234 L-Tryptophan [cytosol] + 0.133993 L-Tyrosine [cytosol] + 5.5e-05 Undecaprenyl diphosphate [cytosol] + 0.140101 UTP [cytosol] + 0.411184 L-Valine [cytosol] + 0.000324 Zinc [cytosol] => 53.95 ADP [cytosol] + 53.95 H+ [cytosol] + 53.9459 Phosphate [cytosol] + 0.749831 Diphosphate [cytosol] | several | - | - | -
BIOMASS_Ec_iJO1366_core_53p95M: E. coli biomass objective function (iJO1366) - core - with 53.95 GAM estimate | 0.000223 10-Formyltetrahydrofolate [cytosol] + 2.6e-05 [2Fe-2S] iron-sulfur cluster [cytosol] + 0.000223 2-Octaprenyl-6-hydroxyphenol [cytosol] + 0.00026 [4Fe-4S] iron-sulfur cluster [cytosol] + 0.513689 L-Alanine [cytosol] + 0.000223 S-Adenosyl-L-methionine [cytosol] + 0.295792 L-Arginine [cytosol] + 0.241055 L-Asparagine [cytosol] + 0.241055 L-Aspartate [cytosol] + 54.1248 ATP [cytosol] + 0.000122 Bis-molybdopterin guanine dinucleotide [cytosol] + 2e-06 Biotin [cytosol] + 0.005205 Calcium [cytosol] + 0.005205 Chloride [cytosol] + 0.000576 CoA [cytosol] + 2.5e-05 Co2+ [cytosol] + 0.133508 CTP [cytosol] + 0.000709 Copper [cytosol] + 0.09158 L-Cysteine [cytosol] + 0.026166 DATP [cytosol] + 0.027017 DCTP [cytosol] + 0.027017 DGTP [cytosol] + 0.026166 DTTP [cytosol] + 0.000223 FAD [cytosol] + 0.006715 Fe2+ [cytosol] + 0.007808 Iron (Fe3+) [cytosol] + 0.26316 L-Glutamine [cytosol] + 0.26316 L-Glutamate [cytosol] + 0.612638 Glycine [cytosol] + 0.215096 GTP [cytosol] + 48.6015 H2O [cytosol] + 0.094738 L-Histidine [cytosol] + 0.290529 L-Isoleucine [cytosol] + 0.195193 Potassium [cytosol] + 0.019456 KDO(2)-lipid IV(A) [extracellular space] + 0.450531 L-Leucine [cytosol] + 0.343161 L-Lysine [cytosol] + 0.153686 L-Methionine [cytosol] + 0.008675 Magnesium [cytosol] + 0.000223 5,10-Methylenetetrahydrofolate [cytosol] + 0.000691 Manganese [cytosol] + 7e-06 Molybdate [cytosol] + 0.013894 Two disacharide linked murein units, pentapeptide crosslinked tetrapeptide (A2pm->D-ala) (middle of chain) [periplasm] + 0.001831 NAD+ [cytosol] + 0.000447 NADP+ [cytosol] + 0.013013 Ammonium [cytosol] + 0.000323 Nickel [cytosol] + 0.017868 Phosphatidylethanolamine (dihexadecanoyl, n-C16:0) [cytosol] + 0.045946 Phosphatidylethanolamine (dihexadecanoyl, n-C16:0) [periplasm] + 0.054154 Phosphatidylethanolamine (dihexadec-9enoyl, n-C16:1) [cytosol] + 0.02106 Phosphatidylethanolamine (dihexadec-9enoyl, n-C16:1) [periplasm] + 0.185265 L-Phenylalanine [cytosol] + 0.000223 Protoheme [cytosol] + 0.221055 L-Proline [cytosol] + 0.000223 Pyridoxal 5'-phosphate [cytosol] + 0.000223 Riboflavin [cytosol] + 0.215792 L-Serine [cytosol] + 0.000223 Siroheme [cytosol] + 0.004338 Sulfate [cytosol] + 0.000223 5,6,7,8-Tetrahydrofolate [cytosol] + 0.000223 Thiamine diphosphate [cytosol] + 0.253687 L-Threonine [cytosol] + 0.056843 L-Tryptophan [cytosol] + 0.137896 L-Tyrosine [cytosol] + 5.5e-05 Undecaprenyl diphosphate [cytosol] + 0.144104 UTP [cytosol] + 0.423162 L-Valine [cytosol] + 0.000341 Zinc [cytosol] => 53.95 ADP [cytosol] + 53.95 H+ [cytosol] + 53.9457 Phosphate [cytosol] + 0.773903 Diphosphate [cytosol] | several | - | - | -
ATPM: ATP maintenance requirement | ATP + H2O => ADP + H+ + Phosphate | cytosol | 3.6.1.5, 3.6.3.34, 3.6.3.20, 3.6.3.53, 3.6.3.8, 3.6.3.32, 3.6.4.12, 3.6.3.48, 3.6.3.40, 3.6.3.9, 3.6.3.23, 3.6.3.22, 3.6.3.54, 3.6.3.1, 3.6.1.8, 3.6.3.29, 3.6.3.17, 3.6.3.50, 3.6.3.39, 3.6.3.19, 3.6.3.4, 3.6.3.35, 3.6.3.16, 3.6.4.4, 3.6.3.37, 3.6.4.8, 3.6.3.31, 3.6.3.6, 3.6.4.5, 3.6.3.52, 3.6.3.2, 3.6.3.14, 3.6.3.51, 3.6.3.25, 3.6.3.38, 3.6.3.33, 3.6.3.43, 3.6.4.10, 3.6.4.13, 3.6.3.3, 3.6.3.10, 3.6.3.24, 3.6.3.44, 3.6.3.15, 3.6.3.5, 3.6.1.3, 3.6.1.15, 3.6.4.2, 3.6.4.3, 3.6.3.42, 3.6.3.11, 3.6.3.28, 3.6.3.30, 3.6.4.1, 3.6.4.11, 3.6.3.47, 3.6.4.6, 3.6.3.36, 3.6.3.21, 3.6.3.12, 3.6.3.18, 3.6.3.26, 3.6.3.27, 3.6.3.7, 3.6.4.9, 3.6.4.7, 3.6.3.46, 3.6.3.41, 3.6.3.49 | - | -
NTP1: Nucleoside-triphosphatase (ATP) | ATP + H2O => ADP + H+ + Phosphate | cytosol | 3.6.1.5, 3.6.3.34, 3.6.3.20, 3.6.3.53, 3.6.3.8, 3.6.3.32, 3.6.4.12, 3.6.3.48, 3.6.3.40, 3.6.3.9, 3.6.3.23, 3.6.3.22, 3.6.3.54, 3.6.3.1, 3.6.1.8, 3.6.3.29, 3.6.3.17, 3.6.3.50, 3.6.3.39, 3.6.3.19, 3.6.3.4, 3.6.3.35, 3.6.3.16, 3.6.4.4, 3.6.3.37, 3.6.4.8, 3.6.3.31, 3.6.3.6, 3.6.4.5, 3.6.3.52, 3.6.3.2, 3.6.3.14, 3.6.3.51, 3.6.3.25, 3.6.3.38, 3.6.3.33, 3.6.3.43, 3.6.4.10, 3.6.4.13, 3.6.3.3, 3.6.3.10, 3.6.3.24, 3.6.3.44, 3.6.3.15, 3.6.3.5, 3.6.1.3, 3.6.1.15, 3.6.4.2, 3.6.4.3, 3.6.3.42, 3.6.3.11, 3.6.3.28, 3.6.3.30, 3.6.4.1, 3.6.4.11, 3.6.3.47, 3.6.4.6, 3.6.3.36, 3.6.3.21, 3.6.3.12, 3.6.3.18, 3.6.3.26, 3.6.3.27, 3.6.3.7, 3.6.4.9, 3.6.4.7, 3.6.3.46, 3.6.3.41, 3.6.3.49 | hscC or rsgA | -

Genes: hscC, rsgA